Level of organisation: Organ
Organ: swim bladder
Component: process swim bladder inflation (GO:0048798), object anterior chamber swim bladder (UBERON:2001277), action decreased
Upstream events: Decreased, Triiodothyronine (T3); Thyroxine (T4) in serum, Decreased
Downstream events: Reduced, Swimming performance
Taxa (evidence): zebrafish (high), fathead minnow (high)
Life stages: Larvae (high)
Sex: Unspecific (moderate)

Name: Reduced, Anterior swim bladder inflation
Key event 1007, AOP-Wiki

Part of:
- Deiodinase 2 inhibition leading to increased mortality via reduced anterior swim bladder inflation (AOP 156, as key event)
- Deiodinase 1 inhibition leading to increased mortality via reduced anterior swim bladder inflation (AOP 158, as key event)
- Thyroperoxidase inhibition leading to increased mortality via reduced anterior swim bladder inflation (AOP 159, as key event)

How it works:
The swim bladder of bony fish is evolutionary homologous to the lung (Zheng et al., 2011). The teleost swim bladder is a gas-filled structure that consists of two chambers, the posterior and anterior chamber. In zebrafish, the posterior chamber inflates around 96 h post fertilization (hpf) which is 2 days post hatch, and the anterior chamber inflates around 21 dpf. In fathead minnow, the posterior and anterior chamber inflate around 6 and 14 dpf respectively. Inflation of the anterior swim bladder chamber is part of the larval-to-juvenile transition in fish, together with the development of adult fins and fin rays, ossification of the axial skeleton, formation of an adult pigmentation pattern, scale formation, maturation and remodeling of organs including the lateral line, nervous system, gut and kidneys (McMenamin and Parichy, 2013).
The anterior chamber is formed by evagination from the cranial end of the posterior chamber (Robertson et al., 2007). Dumbarton et al. (2010) showed that the anterior chamber of zebrafish has particularly closely packed and highly organized bundles of muscle fibres, suggesting that contraction of these muscles would reduce swim bladder volume. While it had previously been suggested that the posterior chamber had a more important role as a hydrostatic organ, this implies high importance of the anterior chamber for buoyancy. The anterior chamber has an additional role in hearing (Bang et al., 2002). Weberian ossicles (the Weberian apparatus) connect the anterior chamber to the inner ear resulting in an amplification of sound waves. Reduced inflation of the anterior chamber may manifest itself as either a complete failure to inflate the chamber or reduced size of the chamber. Reduced size is often associated with a deviating morphology.

How it is measured or detected:
In several fish species, inflation of the anterior chamber can be observed using a stereomicroscope because the larvae are still transparent during the larval stage. This is for example true for zebrafish and fathead minnow. Anterior chamber size can then be measured based on photographs with a calibrator.

Taxonomic applicability:
Taxonomic: Teleost fish can be divided in two groups according to swim bladder morphology: physoclistous (e.g., yellow perch, sea bass, striped bass, medaka) and physostomous (e.g., zebrafish and fathead minnow). Physostomous fish retain a duct between the digestive tract and the swim bladder during adulthood allowing them to gulp air at the surface to fill the swim bladder. In contrast, in physoclistous fish, once initial inflation by gulping atmospheric air at the water surface has occurred, the swim bladder is closed off from the digestive tract and swim bladder volume is regulated by gas secretion into the swim bladder (Woolley and Qin, 2010). The evidence for impaired inflation of the anterior chamber of the swim bladder currently comes from work on zebrafish and fathead minnow (Stinckens et al., 2016; Nelson et al., 2016; Cavallin et al., 2017; Godfrey et al., 2017; Stinckens et al., 2020). While zebrafish and fathead minnows are physostomous fish with a two-chambered swim bladder, the Japanese rice fish or medaka (Oryzias latipes) is a physoclistous fish with a single chambered swim bladder that inflates during early development. The key event 'reduced anterior chamber inflation' is not applicable to such fish species. Therefore, the current key event is plausibly applicable to physostomous fish in general.
Life stage: The anterior chamber inflates during a specific developmental time frame. In zebrafish, the anterior chamber inflates around 21 days post fertilization (dpf) which is during the larval stage. In the fathead minnow, the anterior chamber inflates around 14 dpf, also during the larval stage. Therefore this KE is only applicable to the larval life stage.
Sex: This KE/KER plausibly applicable to both sexes. Sex differences are not often investigated in tests using early life stages of fish. For zebrafish and fathead minnow, it is currently unclear whether sex-related differences are important in determining the magnitude of the changes in this KE/KER. Different fish species have different sex determination and differentiation strategies. Zebrafish do not have identifiable heteromorphic sex chromosomes and sex is determined by multiple genes and influenced by the environment (Nagabhushana and Mishra, 2016). Zebrafish are undifferentiated gonochorists since both sexes initially develop an immature ovary (Maack and Segner, 2003). Immature ovary development progresses until approximately the onset of the third week. Later, in female fish immature ovaries continue to develop further, while male fish undergo transformation of ovaries into testes. Final transformation into testes varies among male individuals, however finishes usually around 6 weeks post fertilization. Since the anterior chamber inflates around 21 days post fertilization in zebrafish, sex differences are expected to play a minor role. Fathead minnow gonad differentiation also occurs during larval development. Fathead minnows utilize a XY sex determination strategy and markers can be used to genotype sex in life stages where the sex is not yet clearly defined morphologically (Olmstead et al., 2011). Ovarian differentiation starts at 10 dph followed by rapid development (Van Aerle et al., 2004). At 25 dph germ cells of all stages up to the primary oocytes stage were present and at 120 dph, vitellogenic oocytes were present. The germ cells (spermatogonia) of the developing testes only entered meiosis around 90–120 dph. Mature testes with spermatozoa are present around 150 dph. Since the anterior chamber inflates around 14 days post fertilization (9 dph) in fathead minnows, sex differences are expected to play a minor role in the current AOP.

References:
Bang, P.I., Yelick, P.C., Malicko, J.J., Sewell, W.F. 2002. High-throughput behavioral screening method for detecting auditory response defects in zebrafish. Journal of Neuroscience Methods. 118, 177-187.
Cavallin, J.E., Ankley, G.T., Blackwell, B.R., Blanksma, C.A., Fay, K.A., Jensen, K.M., Kahl, M.D., Knapen, D., Kosian, P.A., Poole, S.T., Randolph, E.C., Schroeder, A.L., Vergauwen, L., Villeneuve, D.L., 2017. Impaired swim bladder inflation in early life stage fathead minnows exposed to a deiodinase inhibitor, iopanoic acid. Environmental Toxicology and Chemistry 36, 2942-2952.
Dumbarton, T.C., Stoyek, M., Croll, R.P., Smith, F.M., 2010. Adrenergic control of swimbladder deflation in the zebrafish (Danio rerio). J. Exp. Biol. 213,2536–2546, http://dx.doi.org/10.1242/jeb.039792.
Godfrey, A., Hooser, B., Abdelmoneim, A., Horzmann, K.A., Freemanc, J.L., Sepulveda, M.S., 2017. Thyroid disrupting effects of halogenated and next generation chemicals on the swim bladder development of zebrafish. Aquatic Toxicology 193, 228-235.
McMenamin, S.K., Parichy, D.M., 2013. Metamorphosis in Teleosts. Animal Metamorphosis 103, 127-165.
Nagabhushana A, Mishra RK. 2016. Finding clues to the riddle of sex determination in zebrafish. Journal of Biosciences. 41(1):145-155.
Nelson KR, Schroeder AL, Ankley GT, Blackwell BR, Blanksma C, Degitz SJ, Flynn KM, Jensen KM, Johnson RD, Kahl MD, Knapen D, Kosian PA, Milsk RY, Randolph EC, Saari T, Stinckens E, Vergauwen L, Villeneuve DL. 2016. Impaired anterior swim bladder inflation following exposure to the thyroid peroxidase inhibitor 2-mercaptobenzothiazole – Part I: fathead minnow. Aquatic Toxicology 173: 192-203.
Olmstead AW, Villeneuve DL, Ankley GT, Cavallin JE, Lindberg-Livingston A, Wehmas LC, Degitz SJ. 2011. A method for the determination of genetic sex in the fathead minnow, pimephales promelas, to support testing of endocrine-active chemicals. Environmental Science & Technology. 45(7):3090-3095.
Roberston, G.N., McGee, C.A.S., Dumbarton, T.C., Croll, R.P., Smith, F.M., 2007. Development of the swim bladder and its innervation in the zebrafish, Danio rerio. J. Morphol. 268, 967–985, http://dx.doi.org/10.1002/jmor.
Stinckens, E., Vergauwen, L., Blackwell, B.R., Anldey, G.T., Villeneuve, D.L., Knapen, D., 2020. Effect of Thyroperoxidase and Deiodinase Inhibition on Anterior Swim Bladder Inflation in the Zebrafish. Environmental Science & Technology 54, 6213-6223.
Stinckens, E., Vergauwen, L., Schroeder, A., Maho, W., Blackwell, B., Witters, H., Blust, R., Ankley, G., Covaci, A., Villeneuve, D., Knapen, D., 2016. Impaired anterior swim bladder inflation following exposure to the thyroid peroxidase inhibitor 2-mercaptobenzothiazole part II: Zebrafish. Aquatic Toxicology 173, 204-217.
van Aerle R, Runnalls TJ, Tyler CR. 2004. Ontogeny of gonadal sex development relative to growth in fathead minnow. Journal of Fish Biology. 64(2):355-369.
Woolley, L.D., Qin, J.G., 2010. Swimbladder inflation and its implication to the culture of marine finfish larvae. Reviews in Aquaculture 2, 181-190.
Zheng, W., Wang, Z., Collins, J.E., Andrews, R.M., Stemple, D., Gong, Z. 2011. Comparative transcriptome analyses indicate molecular homology of zebrafish swim bladder and mammalian lung. PLoS One 6, http://dx.doi.org/10.1371/